EC 3.2.1.132: chitosanase (BRENDA) (part 5 of 7)
Reaction: Endohydrolysis of beta-(1->4)-linkages between D-glucosamine residues in a partly acetylated chitosan

Park, Y.M.; Ghim, S.Y. Enhancement of the activity and pH-performance of chitosanase from Bacillus cereus strains by DNA shuffling (2009), Biotechnol. Lett., 31, 1463-1467.
Organisms: Bacillus cereus
Protein: strains KNUC51 and KNUC55, genes csn
Substrates and products: chitosan + H2O -> ? (soluble chitosan)
Variants: I13T/A87V (DNA shuffling of the genes from strains KNUC51 and KNUC55, the shuffled product YM18 shows higher activity than the parents at 40°C. The specific activity of YM18 is enhanced 250% compared to the parents); K66R/N352S (DNA shuffling of the genes from strains KNUC51 and KNUC55, the shuffled product YM20 shows higher activity than the parents at 40°C. The specific activity of YM20 is enhanced 350% compared to the parents, YM20 exhibits a shift of the optimal pH level from pH 5.5 to pH 6.5)
Subunits: x * 50000, recombinant detagged enzymes, SDS-PAGE, x * 81000, recombinant GST-tagged enzymes, SDS-PAGE; structure comparisons of wild-type and mutant enzymes, overview
Molecular weight: 50000 Da (x * 50000, recombinant detagged enzymes, SDS-PAGE, x * 81000, recombinant GST-tagged enzymes, SDS-PAGE); 81000 Da (x * 50000, recombinant detagged enzymes, SDS-PAGE, x * 81000, recombinant GST-tagged enzymes, SDS-PAGE)
pH optimum: broader pH activity profile for YM20, in contrast to the pH activity profile of YM18, which shows the same pH optimum as the wild-type enzyme at pH 5.5; 5.5 (wild-type enzyme); 6.5 (mutant YM20)
Temperature optimum: 40 °C (wild-type enzyme); 50 °C (mutant YM18); 70 °C (mutant YM20)
Cloning: expression of GST-tagged shuffled mutant enzymes Y18 and Y20 in Escherichia coli strain BL21(DE3)
Purification: recombinant GST-tagged shuffled mutant enzymes Y18 and Y20 from EScherichia coli strain BL231(DE3) by glutathione affinity chromatography. The tags are cleaved off by thrombin
Names used: the enzyme belongs to the glycohydrolase family 8

Struszczyk, K.; Szczesna-Antczak, M.; Walczak, M.; Pomianowska, E.; Antczak, T. Isolation and purification of Mucor circinelloides intracellular chitosanolytic enzymes (2009), Carbohydr. Polym., 78, 16-24.
Organisms: Mucor circinelloides
Substrates and products: chitosan + H2O -> ? (the chitosanase is an endo-type enzyme, the preferred substrates of chitosanase are chitosan preparations with a high degree of deacetylation, substrate is chitosan 66-97% deacetylated); The enzyme might be identical with a lipase that co-purifies with the chitosanase. No activity for colloidal chitin, Na-CMC and starch
Metals and ions: Ca2+ (activates); Mg2+ (activates)
Inhibitors (-): Ag+ (89% inhibition at 1 mM, 79% at 0.5 mM); Ba2+ (11% inhibition at 1 mM); Cd2+ (13% inhibition at 1 mM); Co2+ (13% inhibition at 1 mM); Cu2+ (92% inhibition at 1 mM, 82% at 0.5 mM); EDTA (17% inhibition at 1% w/v, 82% at 5% w/v); Fe2+ (26% inhibition at 1 mM, 9% at 0.5 mM); Hg2+ (complete inhibition at 1 mM); Pb2+ (14% inhibition at 1 mM, 8% at 0.5 mM); SDS (82% inhibition at 1% w/v); Sn2+ (20% inhibition at 1 mM, 9% at 0.5 mM); Triton X-100 (80% inhibition at 1% w/v); Tween 20 (72% inhibition at 1% w/v); Tween 80 (79% inhibition at 1% w/v); Zn2+ (24% inhibition at 1 mM, 9% at 0.5 mM)
Localisation: intracellular
Source tissue: mycelium (air-dried and defatted)
Subunits: x * 42000, SDS-PAGE
Molecular weight: 42000 Da (x * 42000, SDS-PAGE)
pH optimum: 5.5-6
pH range: 4-7 (20% of maximal activity at pH 4.0, 10% at pH 7.0, pH profile, overview)
Temperature optimum: 37 °C
Temperature range: 20-50 °C (15-20% of maximal activity at 20°C, 30% at 50°C, temperature profile, overview)
Purification: native enzyme 23fold from mycelium by bacitracin affinity chromatography and gel filtration

Zitouni, M.; Fortin, M.; Thibeault, J.; Brzezinski, R. A dye-labelled soluble substrate for the assay of endo-chitosanase activity (2010), Carbohydr. Polym., 80, 522-525.
Organisms: Streptomyces sp.
Natural substrates and products: chitosan pentasaccharide + H2O -> ?
Substrates and products: chitosan pentasaccharide + H2O -> ? (92% deacetylated chitosan, development of a Remazol Brilliant Blue R dye-coupled, quantitative enzyme assay method, overview)
Cloning: expression in Streptomyces lividans strain TK24
Purification: recombinant enzyme from Streptomyces lividans strain TK24 by ion exchange and hydroxylapatite chromatography
Names used: endo-chitosanase

Liu, H.; Zhang, B.; Li, C.; Bao, X. Knock down of chitosanase expression in phytopathogenic fungus Fusarium solani and its effect on pathogenicity (2010), Curr. Genet., 56, 275-281.
Organisms: Fusarium solani, Fusarium solani 114
Protein: strain 0114, gene csn1 [Fusarium solani, Fusarium solani 114]
Natural substrates and products: chitosan + H2O -> ? (Chitosan, or beta-1,4-linked glucosamine, is a deacetylated derivative of chitin. The chitosanase is specific for chitosan as substrate) [Fusarium solani, Fusarium solani 114]
Substrates and products: chitosan + H2O -> ? (the chitosanase is specific for chitosan as substrate) [Fusarium solani, Fusarium solani 114]
Source tissue: mycelium [Fusarium solani]
Variants: knock down of chitosanase expression in phytopathogenic fungus Fusarium solani affects its pathogenicity [Fusarium solani]
Cloning: overexpression of Csn1 in Fusarium solani strain T2 using transformation by Agrobacterium tumefaciens strain LBA 4404 and expression vector pCIR [Fusarium solani]
Names used: Csn1 [Fusarium solani]

Lin, Y.; Hsiao, Y.; Chiang, B. Production of high degree polymerized chitooligosaccharides in a membrane reactor using purified chitosanase from Bacillus cereus (2009), Food Res. Int., 42, 1355-1361.
Organisms: Bacillus cereus, Bacillus cereus NTU-FC-4
Substrates and products: chitosan hexasaccharide + H2O -> chitosan disaccharide + chitosan trisaccharide + chitosan tetrasaccharide [Bacillus cereus, Bacillus cereus NTU-FC-4]; chitosan pentasaccharide + H2O -> chitosan disaccharide + chitosan trisaccharide (hydrolysis of the chitosan oligosaccharide (GlcN)5 to (GlcN)2 and (GlcN)3) [Bacillus cereus, Bacillus cereus NTU-FC-4]; hydrolysis profiles, overview [Bacillus cereus, Bacillus cereus NTU-FC-4]
pH optimum: 5 (assay at) [Bacillus cereus]
Temperature optimum: 45 °C (assay at) [Bacillus cereus]
Purification: native enzyme 281fold by three steps of anion exchange chromatography [Bacillus cereus]

Ngo, K.X.; Umakoshi, H.; Shimanouchi, T.; Sugaya, H.; Kuboi, R. Chitosanase displayed on liposome can increase its activity and stability (2010), J. Biotechnol., 146, 105-113.
Organisms: Streptomyces griseus
Substrates and products: glycol chitosan + H2O -> ? (hydrolysis of glycol chitosan with release of glucosamine)
KM: Michaelis-Menten kinetics, overview
Specific activity: 1.38-1.53 µmol/min/mg (activity of enzyme immobilized on liposomes)
Localisation: extracellular (the enzyme is secreted)
Source tissue: commercial preparation
Variants: immobilization of chitosanase onto liposome for construction of a biocatalyst, the immobilized enzyme on liposomes shows increased activity and stability to pH and temperature, overview
Subunits: x * 39000, enzyme with signal peptide, SDS-PAGE
Molecular weight: 39000 Da (x * 39000, enzyme with signal peptide, SDS-PAGE)
pH optimum: 5.6 (assay at)
Temperature optimum: 40 °C (assay at)

Gao, X.A.; Jung, W.J.; Kuk, J.H.; Park, R.D. Reaction pattern of Bacillus cereus D-11 chitosanase on chitooligosaccharide alcohols (2009), J. Microbiol. Biotechnol., 19, 358-361.
Organisms: Bacillus cereus, Bacillus cereus D-11
Substrates and products: chitosan heptasaccharide + H2O -> chitosan pentasaccharide + chitosan disaccharide [Bacillus cereus, Bacillus cereus D-11]; chitosan heptasaccharide + H2O -> chitosan tetrasaccharide + chitosan trisaccharide [Bacillus cereus, Bacillus cereus D-11]; chitosan hexasaccharide + H2O -> chitosan tetrasaccharide + chitosan disaccharide [Bacillus cereus, Bacillus cereus D-11]; chitosan hexasaccharide + H2O -> 2 chitosan trisaccharide [Bacillus cereus, Bacillus cereus D-11]; chitosan pentasaccharide + H2O -> chitosan disaccharide + chitosan trisaccharide [Bacillus cereus]; the chitosanase splits (GlcN)4GlcNOH into (GlcN)3 + (GlcN)1GlcNOH, and (GlcN)5GlcNOH into (GlcN)4 + (GlcN)1GlcNOH and (GlcN)3 + (GlcN)2GlcNOH. The heptamer (GlcN)6GlcNOH is split into (GlcN)1GlcNOH + (GlcN)5, thereafter hydrolyzed again into (GlcN)3 + (GlcN)2, or into (GlcN)4 + (GlcN)2GlcNOH, as well as (GlcN)3 + (GlcN)3GlcNOH, whereas (GlcN)1-3GlcNOH is not hydrolyzed. The monomers GlcN and GlcNOH are never detected from the enzyme reaction. Substrate specificity and product analysis, overview [Bacillus cereus, Bacillus cereus D-11]

Kimoto, H.; Akamatsu, M.; Fujii, Y.; Tatsumi, H.; Kusaoke, H.; Taketo, A. Discoidin domain of chitosanase is required for binding to the fungal cell wall (2010), J. Mol. Microbiol. Biotechnol., 18, 14-23.
Organisms: Paenibacillus fukuinensis
Natural substrates and products: chitosan + H2O -> ? (chitosanase is a glycosyl hydrolase that endolytically hydrolyzes beta-1,4-linkages between D -glucosamine residues in a partially acetylated chitosan)
Substrates and products: chitosan + H2O -> ? (partially acetylated chitosan); bacterial chitosanase of the GH-8 group possessing additional glucanase activity
Expression: up-regulated (addition of chitosan or glucosamine into culture medium induces the chitosanase expression)
Localisation: cell wall (the discoidin domain of chitosanase is required for binding to the fungal cell wall); extracellular
Variants: mutational analysis of discoidin domain function
Subunits: x * 85610, sequence calculation; the extracellular enzyme, composed of 797 amino-acid residues, has discoidin domains, DDs, also called discoidin-like domain, discoidin motif, FA58C or F5/8C, in its C-terminal region, domain structure, overview. The discoidin domain of chitosanase is required for binding to the fungal cell wall, functional analysis, overview
Molecular weight: 85610 Da (x * 85610, sequence calculation)
Names used: the enzyme belongs to the glycohydrolase family 8, GH8

Johnsen, M.G.; Hansen, O.C.; Stougaard, P. Isolation, characterization and heterologous expression of a novel chitosanase from Janthinobacterium sp. strain 4239 (2010), Microb. Cell Fact., 9, 5.
Organisms: Janthinobacterium sp. 4239
Protein: isolated from a fresh water lake close to Kangerlussuaq in West Greenland
Natural substrates and products: chitosanases hydrolyze the polysaccharide chitosan, which is composed of partially acetylated beta-(1,4)-linked glucosamine residues
Substrates and products: chitosan + H2O -> D-glucosamine + ? (hydrolysis of chitosan hexamer, chitosan substrates are 55-80% deacetylated; product: dimers and trimers); the enzyme is specific for chitosan as substrate, no activity with colloidal chitin, insoluble cellulose, CM cellulose, beta-1,3-glucan, xylan, and arabinoxylan
Subunits: x * 33000, native enzyme, SDS-PAGE, x * 31000, recombinant enzyme, SDS-PAGE
Molecular weight: 31000 Da (x * 33000, native enzyme, SDS-PAGE, x * 31000, recombinant enzyme, SDS-PAGE); 33000 Da (x * 33000, native enzyme, SDS-PAGE, x * 31000, recombinant enzyme, SDS-PAGE)
pH optimum: 5-7
pH range: 4-8 (the recombinant enzyme is inactive above pH 8.0 and shows 90% of maximal activity at pH 4.0)
Temperature optimum: 45 °C
Temperature range: 10-60 °C (20%, 30%, and 70% of the maximum activity at 60°C, 10°C, and 30°C, respectively, maximal activity at 45°C)
Thermal stability: 50 °C (the recombinant chitosanase is stable at temperatures up to 50°C above which the enzyme activity decreases rapidly); 70 °C (the recombinant chitosanase shows hardly activity after 30 min)
Cloning: the enzyme is expressed recombinantly as a periplasmic enzyme in Escherichia coli strain BMS172
Names used: the chitosanase is related to the glycosyl hydrolase family 46 chitosanases

Rodriguez-Martin, A.; Acosta, R.; Liddell, S.; Nunez, F.; Benito, M.J.; Asensio, M.A. Characterization of the novel antifungal chitosanase PgChP and the encoding gene from Penicillium chrysogenum (2010), Appl. Microbiol. Biotechnol., 88, 519-528.
Organisms: Penicillium chrysogenum, Penicillium chrysogenum AS51D
Protein: chp (D7R809) (chitosanase preprotein) [Penicillium chrysogenum, Penicillium chrysogenum AS51D]
Substrates and products: chitosan + H2O -> ? (the enzyme liberates a mean of 0.6 mM D-glucosamine per microgram of protein in 4 h reaction) [Penicillium chrysogenum, Penicillium chrysogenum AS51D]
Post-translational modification: glycoprotein [Penicillium chrysogenum]
Subunits: x * 30000-31000, analysis of the molecular mass by electrospray ionization-mass spectrometry reveals six major peaks from 30000 to 31000 Da that are related to different levels of glycosylation. The mass profile shows a dominant peak of 30772 Da with a series of surrounding peaks differing from each other by 162 Da [Penicillium chrysogenum]; x * 32000, deduced from amino acid sequence [Penicillium chrysogenum]; x * 37000, two discrete bands appear in SDS-PAGE: an intensely stained band showing a molecular mass of about 37 kDa and a fainter band of around 40 kDa [Penicillium chrysogenum]; x * 40000, two discrete bands appear in SDS-PAGE: an intensely stained band showing a molecular mass of about 37000 Da and a fainter band of around 40000 Da [Penicillium chrysogenum]
Molecular weight: 32000 Da (x * 32000, deduced from amino acid sequence) [Penicillium chrysogenum]; 37000 Da (x * 37000, two discrete bands appear in SDS-PAGE: an intensely stained band showing a molecular mass of about 37 kDa and a fainter band of around 40 kDa) [Penicillium chrysogenum]; 40000 Da (x * 40000, two discrete bands appear in SDS-PAGE: an intensely stained band showing a molecular mass of about 37000 Da and a fainter band of around 40000 Da) [Penicillium chrysogenum]
pI: 5 (isoelectric focusing) [Penicillium chrysogenum]
Names used: PgChP [Penicillium chrysogenum]

Ghinet, M.G.; Roy, S.; Poulin-Laprade, D.; Lacombe-Harvey, M.E.; Morosoli, R.; Brzezinski, R. Chitosanase from Streptomyces coelicolor A3(2): biochemical properties and role in protection against antibacterial effect of chitosan (2010), Biochem. Cell Biol., 88, 907-916.
Organisms: Streptomyces coelicolor, Streptomyces coelicolor A3(2)
Substrates and products: chitosan + H2O -> ? [Streptomyces coelicolor, Streptomyces coelicolor A3(2)]
Function: metabolism (chitosanase is responsible for chitosan depolymerisation) [Streptomyces coelicolor]; physiological function (chitosanase is involved in the protection of bacteria against the antimicrobial effect of chitosan) [Streptomyces coelicolor]
Application: biotechnology (chitosanase is used as a tool for the biotechnological transformation of chitosan) [Streptomyces coelicolor]
Names used: CsnA [Streptomyces coelicolor]; SCO0677 [Streptomyces coelicolor]

Kobayashi, T.; Koide, O.; Deguchi, S.; Horikoshi, K. Characterization of chitosanase of a deep biosphere Bacillus strain (2011), Biosci. Biotechnol. Biochem., 75, 669-673.
Organisms: Bacillus thuringiensis, Bacillus thuringiensis JAM-GG01
Substrates and products: chitosan + H2O -> chitotriose + chitotetraose [Bacillus thuringiensis, Bacillus thuringiensis JAM-GG01]; the enzyme does not hydrolyze glycolchitosan, chitin, carboxymethyl cellulose, barley beta-glucan or phosphoric acid swollen cellulose (0.2% each) [Bacillus thuringiensis, Bacillus thuringiensis JAM-GG01]
Metals and ions: not affected by Ca2+, Sr2+, Mn2+, Fe2+, Sn2+, and Zn2+ [Bacillus thuringiensis]
Inhibitors (-): 2-Hydroxy-5-nitrobenzyl bromide (69% inhibition at 5 mM, 33% inhibition at 1 mM) [Bacillus thuringiensis]; Co2+ (60% inhibition at 1 mM) [Bacillus thuringiensis]; Cu2+ (70% inhibition at 1 mM) [Bacillus thuringiensis]; Fe3+ (35% inhibition at 1 mM) [Bacillus thuringiensis]; Hg2+ (98% inhibition at 1 mM) [Bacillus thuringiensis]; KCl (complete inhibition at 100 mM) [Bacillus thuringiensis]; the enzyme is very stable under incubation with EDTA, EGTA, o-phenanthroline, N-ethylmaleimide, monoiodoacetate and EDAC (5 mM each), beta-mercaptoethanol and dithiothreitol (2 mM each), N-bromosuccinimide (1 mM) and p-chloromercuribenzoate (0.1 mM) [Bacillus thuringiensis]; Na2SO4 (complete inhibition at 100 mM) [Bacillus thuringiensis]; NaCl (complete inhibition at 100 mM) [Bacillus thuringiensis]; Ni2+ (25% inhibition at 1 mM) [Bacillus thuringiensis]; Pd2+ (96% inhibition at 1 mM) [Bacillus thuringiensis]
Specific activity: 17.1 µmol/min/mg (culture broth, pH 6.0, 50°C) [Bacillus thuringiensis]; 412 µmol/min/mg (after 24.1fold purification, pH 6.0, 50°C) [Bacillus thuringiensis]
Subunits: x * 43000, SDS-PAGE [Bacillus thuringiensis]
Molecular weight: 43000 Da (gel filtration) [Bacillus thuringiensis]
pH optimum: 6 [Bacillus thuringiensis]
Temperature optimum: 60 °C (in acetate buffer (pH 5.6)) [Bacillus thuringiensis]
Temperature range: 50-70 °C [Bacillus thuringiensis]
Thermal stability: 45-55 °C (the enzyme is gradually inactivated during incubation at temperature above 45°C and is completely inactivated at 55°C after 15 min, at 55°C this instability is abolished in the presence of reaction products chitotriose and chitotetraose (2.5 mM each). The residual activities of the enzyme after 1 h of incubation at 60°C with 10 mM chitotriose or chitotetraose are 35.5% and 59.5%, respectively) [Bacillus thuringiensis]
Purification: SuperQ column chromatography and CM Toyopearl column chromatography [Bacillus thuringiensis]
Names used: Cho-GG [Bacillus thuringiensis]

Liang, T.; Kuo, Y.; Wu, P.; Wang, C.; Dzung, N.; Wang, S. Purification and characterization of a chitosanase and a protease by conversion of shrimp shell wastes fermented by Serratia marcescens subsp. sakuensis TKU019 (2010), J. Chin. Chem. Soc., 57, 857-863.
Organisms: Serratia marcescens, Serratia marcescens TKU019
Substrates and products: beta-chitin + H2O -> ? (85% activity with chitin (beta-type) compared to chitosan (95% DD)) [Serratia marcescens, Serratia marcescens TKU019]; chitosan + H2O -> ? (100% activity with chitosan (95% degree of deacetylation), 26% activity with chitosan (85% degree of deacetylation)) [Serratia marcescens, Serratia marcescens TKU019]; the enzyme shows no activity with chitosan (73% and 60% degrees of deacetylation), glycols chitosan, and alpha-chitin [Serratia marcescens, Serratia marcescens TKU019]
Metals and ions: not influenced by 5 mM Ca2+ [Serratia marcescens]
Inhibitors (-): Ca2+ (95% residual activity at 5 mM) [Serratia marcescens]; Cu2+ (68% residual activity at 5 mM) [Serratia marcescens]; Fe2+ (92% residual activity at 5 mM) [Serratia marcescens]; Mn2+ (2% residual activity at 5 mM) [Serratia marcescens]; not influenced by 5 mM phenylmethylsulfonyl fluoride, 0.5 mM SDS, 0.5-2% (v/v) Tween 20, 0.5-2% (v/v) Tween 40, and 0.5-2% (v/v) Triton X-100 [Serratia marcescens]; SDS (57% residual activity at 2 mM) [Serratia marcescens]; Zn2+ (72% residual activity at 5 mM) [Serratia marcescens]
Specific activity: 0.006 µmol/min/mg (culture supernatant, at pH 7.0 and 60°C) [Serratia marcescens]; 0.18 µmol/min/mg (after 30fold purification, at pH 7.0 and 60°C) [Serratia marcescens]
Expression: down-regulated (the chitosanase is suppressed by the simultaneously existing protease which also shows the maximum activity at the third day of incubation with shrimp shell as the sole carbon/nitrogen source) [Serratia marcescens]
Subunits: monomer (1 * 36000, SDS-PAGE) [Serratia marcescens]
Molecular weight: 35000 Da (gel filtration) [Serratia marcescens]; 36000 Da (1 * 36000, SDS-PAGE) [Serratia marcescens]
pH optimum: 7 [Serratia marcescens]
Temperature optimum: 60 °C [Serratia marcescens]
pH stability: 4-7 [Serratia marcescens]
Thermal stability: 60-80 °C (the chitosanase maintains its initial activity at less than 60°C, the chitosanase is inactivated completely at 80°C) [Serratia marcescens]
Purification: ammonium sulfate precipitation, DEAE-Sepharose CL-6B column chromatography and Sephacryl S-100 gel filtration [Serratia marcescens]

Oh, C.; De Zoysa, M.; Kang, D.H.; Lee, Y.; Whang, I.; Nikapitiya, C.; Heo, S.J.; Yoon, K.T.; Affan, A.; Lee, J. Isolation, Purification, and enzymatic characterization of extracellular chitosanase from marine bacterium Bacillus subtilis CH2 (2011), J. Microbiol. Biotechnol., 21, 1021-1025.
Organisms: Bacillus subtilis, Bacillus subtilis CH2
Substrates and products: chitosan + H2O -> ? [Bacillus subtilis, Bacillus subtilis CH2]
Expression: enzyme expression is not induced using chitosan as a carbon source [Bacillus subtilis]; up-regulated (the highest chitosanase activity is observed with fructose, and it shows high activity with other substrates such as lactose, galactose, maltose, and glucose as well) [Bacillus subtilis]
Subunits: x * 29000, SDS-PAGE [Bacillus subtilis]
Molecular weight: 29000 Da (x * 29000, SDS-PAGE) [Bacillus subtilis]
pH optimum: 5.5 [Bacillus subtilis]
Temperature optimum: 60 °C [Bacillus subtilis]
Thermal stability: 40-60 °C (the purified chitosanase is continuously thermostable at 40°C and the stability is gradually decreased when the temperature is increased to 50°C but rapidly decreases at 60°C) [Bacillus subtilis]
Purification: ammonium sulfate precipitation and Sephadex-G100 gel filtration [Bacillus subtilis]

Gupta, V.; Prasanna, R.; Srivastava, A.; Sharma, J. Purification and characterization of a novel antifungal endo-type chitosanase from Anabaena fertilissima (2012), Ann. Microbiol., 62, 1089-1098.
Organisms: Trichormus fertilissimus, Trichormus fertilissimus RPAN1
Natural substrates and products: chitosan + H2O -> ? (best substrate) [Trichormus fertilissimus, Trichormus fertilissimus RPAN1]
Metals and ions: Cu2+ (stimulates activity) [Trichormus fertilissimus]; Zn2+ (stimulates activity) [Trichormus fertilissimus]
Inhibitors (-): Ag+ (strong inhibition) [Trichormus fertilissimus]; Fe3+ (strong inhibition) [Trichormus fertilissimus]; Hg2+ (strong inhibition) [Trichormus fertilissimus]
pH optimum: 7.5 [Trichormus fertilissimus]
Temperature optimum: 27 °C [Trichormus fertilissimus]
pH stability: 5.5-9 (the enzyme is stable in the pH range of 5.5-9.0 for up to 12 h) [Trichormus fertilissimus]
Thermal stability: 27-50 °C (the enzyme is stable between 27 and 50°C for up to 3 h) [Trichormus fertilissimus]
Names used: CHO [Trichormus fertilissimus]

Tomita, M.; Kikuchi, A.; Kobayashi, M.; Yamaguchi, M.; Ifuku, S.; Yamashoji, S.; Ando, A.; Saito, A. Characterization of antifungal activity of the GH-46 subclass III chitosanase from Bacillus circulans MH-K1 (2013), Antonie van Leeuwenhoek, 104, 737-748.
Organisms: Niallia circulans, Niallia circulans MH-K1
Natural substrates and products: chitosan + H2O -> ? [Niallia circulans, Niallia circulans MH-K1]
Function: physiological function (citosanase inhibits the growth of zygomycetes fungi Rhizopus and Mucor probably via its fungistatic effect) [Niallia circulans]
Variants: E37Q (the mutation abolishes the antifungal activity of chitosanase) [Niallia circulans]
Cloning: expressed in Escherichia coli BL21(DE3) cells [Niallia circulans]
Purification: CM-Toyopearl 650 M column chromatography and Resource S column chromatography [Niallia circulans]

Zitouni, M.; Fortin, M.; Scheerle, R.K.; Letzel, T.; Matteau, D.; Rodrigue, S.; Brzezinski, R. Biochemical and molecular characterization of a thermostable chitosanase produced by the strain Paenibacillus sp. 1794 newly isolated from compost (2013), Appl. Microbiol. Biotechnol., 97, 5801-5813.
Organisms: Paenibacillus sp., Paenibacillus sp. 1794
Protein: J7G4R4 [Paenibacillus sp., Paenibacillus sp. 1794]
Natural substrates and products: chitosan + H2O -> ? [Paenibacillus sp., Paenibacillus sp. 1794]
Substrates and products: carboxymethylcellulose + H2O -> ? (58% activity compared to chitosan) [Paenibacillus sp., Paenibacillus sp. 1794]; methylcellulose + H2O -> ? (14% activity compared to chitosan) [Paenibacillus sp., Paenibacillus sp. 1794]; does not hydrolyze microcrystalline cellulose, chitin, xylan, laminarin, pustulan, pachyman, mannan, or beta-1,3-1,4-glucan [Paenibacillus sp., Paenibacillus sp. 1794]
Inhibitors (-): chitosan (substrate inhibition with Ki of 01.66 mg/ml) [Paenibacillus sp.]
kcat: 126.5 s-1 for chitosan (at pH 4.8 and 37°C) [Paenibacillus sp.]
Subunits: x * 40000, SDS-PAGE [Paenibacillus sp.]; x * 41800, calculated from amino acid sequence [Paenibacillus sp.]
Molecular weight: 40000 Da (x * 40000, SDS-PAGE) [Paenibacillus sp.]; 41800 Da (x * 41800, calculated from amino acid sequence) [Paenibacillus sp.]
pH optimum: 4.7-4.8 [Paenibacillus sp.]
pH range: 3.8-6.5 (the enzyme keeps at least 80% of activity between pH 3.8 and 6.5) [Paenibacillus sp.]
Thermal stability: 70-85 °C (the half-life of the enzyme at 70°C in the presence of chitosan substrate is more than 20 h. Maximal activity is observed at 80°C for 10 min and at 85°C for 5 and 3 min incubation times) [Paenibacillus sp.]
Purification: Q-Sepharose column chromatography and hydroxyapatite column chromatography [Paenibacillus sp.]
Names used: Csn [Paenibacillus sp.]

Baehaki, A.; Herpand, H. Characterization of chitosanase from indralaya swamp bacteria, South Sumatera, Indonesia (2013), Asian J. Chem., 25, 3154-3156.
Organisms: uncultured bacterium
Protein: isolate GB2 from Indralaya Swamp South Sumatera
Natural substrates and products: chitosan + H2O -> ?
Metals and ions: Ca2+ (stimulates activity); Fe2+ (stimulates activity)
Inhibitors (-): K+; Na+
Subunits: x * 36000-110000, SDS-PAGE and zymogram technique
pH optimum: 8
Temperature optimum: 30 °C

Sinha, S.; Chand, S.; Tripathi, P. Production, purification and characterization of a new chitosanase enzyme and improvement of chitosan pentamer and hexamer yield in an enzyme membrane reactor (2014), Biocatal. Biotransform., 32, 208-213.
Organisms: Streptomyces zaomyceticus, Streptomyces zaomyceticus C6
Natural substrates and products: chitosan + H2O -> chitosan oligosaccharides [Streptomyces zaomyceticus, Streptomyces zaomyceticus C6]
Substrates and products: the enzyme is not able to degrade chitin [Streptomyces zaomyceticus, Streptomyces zaomyceticus C6]
Localisation: extracellular [Streptomyces zaomyceticus]
Subunits: monomer (1 * 95000, SDS-PAGE) [Streptomyces zaomyceticus]
Molecular weight: 95000 Da (gel filtration) [Streptomyces zaomyceticus]
Temperature optimum: 60 °C (at pH 5.5) [Streptomyces zaomyceticus]
pI: 6.5 (isoelectric focusing) [Streptomyces zaomyceticus]
pH stability: 4.5-6.5 (the enzyme is stable over a a pH range of 4.5-6.5) [Streptomyces zaomyceticus]
Thermal stability: 90 °C (the enzyme is stable over a temperature range of 0-50°C and shows about 20% of the initial activity after heating at 90°C for 10 min) [Streptomyces zaomyceticus]
Purification: acetone fractionation and column chromatography [Streptomyces zaomyceticus]

Lyu, Q.; Wang, S.; Xu, W.; Han, B.; Liu, W.; Jones, D.N.; Liu, W. Structural insights into the substrate-binding mechanism for a novel chitosanase (2014), Biochem. J., 461, 335-345.
Organisms: Microbacterium sp., Microbacterium sp. OU01
Protein: A7KBW5 [Microbacterium sp., Microbacterium sp. OU01]
Natural substrates and products: chitosan + H2O -> chitosan oligomers (product: chitodimer and chitotrimer as main products, a monoacetyl chitodimer and a monoacetyl chitotrimer but no significant amount of monomer glucosamine or chitotetramer is identified) [Microbacterium sp., Microbacterium sp. OU01]
Substrates and products: chitohexaose + H2O -> ? [Microbacterium sp., Microbacterium sp. OU01]
kcat: 205 s-1 for chitosan (at pH 5.6 and 37°C) [Microbacterium sp.]
Variants: D235A (the mutant shows about 18% of wild type activity) [Microbacterium sp.]; D43A (inactive) [Microbacterium sp.]; E25A (inactive) [Microbacterium sp.]; H203A (the mutant shows about 3% of wild type activity) [Microbacterium sp.]; S27A (the mutant shows about 80% of wild type activity) [Microbacterium sp.]; T58A (the mutant shows about 20% of wild type activity) [Microbacterium sp.]; Y37F (the mutant shows about 5% of wild type activity) [Microbacterium sp.]
Thermal stability: 42.5 °C (melting temperature of the wild type enzyme) [Microbacterium sp.]
Crystal structure: in complex with hexaglucosamine, hanging drop vapor diffusion method, using 0.05 M KH2PO4 and 23% (w/v) PEG 8000 using 0.7 M NaCl as the reservoir at 15°C [Microbacterium sp.]
Cloning: expressed in Escherichia coli BL21(DE3) cells [Microbacterium sp.]
Purification: glutathione-Sepharose 4B bead chromatography, and Sephacryl S-100 gel filtration [Microbacterium sp.]

Hirano, K.; Arayaveerasid, S.; Seki, K.; Adams, D.J.; Mitsutomi, M. Characterization of a chitosanase from Aspergillus fumigatus ATCC13073 (2012), Biosci. Biotechnol. Biochem., 76, 1523-1528.
Organisms: Aspergillus fumigatus, Aspergillus fumigatus ATCC 13073
Natural substrates and products: chitosan + H2O -> ? (the enzyme hydrolyzes 70% deacetylated chitosan faster than fully deacetylated chitosan) [Aspergillus fumigatus, Aspergillus fumigatus ATCC 13073]
Substrates and products: Glc-beta-(1->4)-Glc-beta-(1->4)-Glc-beta-(1->4)-GlcN-beta-(1->4) + H2O -> ? [Aspergillus fumigatus, Aspergillus fumigatus ATCC 13073]; GlcN-beta-(1->4)-GlcN-beta-(1->4)-GlcN-beta-(1->4)-GlcN-beta-(1->4)-GlcN-beta-(1->4)-GlcN + H2O -> GlcN-beta-(1->4)-GlcN-beta-(1->4)-GlcN + GlcN-beta-(1->4)-GlcN + GlcN-beta-(1->4)-GlcN-beta-(1->4)-GlcN-beta-(1->4)-GlcN (best substrate; product: GlcN-beta-(1->4)-Glc-beta-(1->4)-Glc-beta-(1->4) is the main product) [Aspergillus fumigatus]; GlcN-beta-(1->4)-GlcN-beta-(1->4)-GlcN-beta-(1->4)-GlcN-beta-(1->4)-GlcN-beta-(1->4)-GlcNAc + H2O -> ? [Aspergillus fumigatus]; GlcN-beta-(1->4)-GlcN-beta-(1->4)-GlcNAc-beta-(1->4)-GlcN-beta-(1->4)-GlcN-beta-(1->4)-GlcN + H2O -> ? [Aspergillus fumigatus, Aspergillus fumigatus ATCC 13073]; the enzyme does not hydrolyze colloidal chitin or carboxymethylcellulose [Aspergillus fumigatus, Aspergillus fumigatus ATCC 13073]; the enzyme splits GlcN-GlcN and GlcNAc-GlcN bonds but not GlcNAc-GlcNAc or GlcN-GlcNAc bonds [Aspergillus fumigatus, Aspergillus fumigatus ATCC 13073]
KM: 1.2 mM for GlcN-beta-(1->4)-GlcN-beta-(1->4)-GlcN-beta-(1->4)-GlcN-beta-(1->4)-GlcN-beta-(1->4)-GlcN (at pH 5.7 and 37°C) [Aspergillus fumigatus]
Specific activity: 7.59 µmol/min/mg (culture filtrate, at pH 5.7 and 37°C) [Aspergillus fumigatus]; 8.8 µmol/min/mg (after 1.16fold purification, at pH 5.7 and 37°C) [Aspergillus fumigatus]
Subunits: x * 30000, SDS-PAGE [Aspergillus fumigatus]; x * 23525, MALDI-TOF mass spectrometry [Aspergillus fumigatus]
Molecular weight: 23525 Da (x * 23525, MALDI-TOF mass spectrometry) [Aspergillus fumigatus]; 30000 Da (x * 30000, SDS-PAGE) [Aspergillus fumigatus]
pH optimum: 6 [Aspergillus fumigatus]
Temperature optimum: 40 °C [Aspergillus fumigatus]
Temperature range: 30-50 °C (about 45% activity at 30°C, about 85% activity at 35°C, 100% activity at 40°C, about 30% activity at 50°C) [Aspergillus fumigatus]
pH stability: 1-9 (the enzyme is stable and retains more than 80% of its original activity from pH 1.0-9.0 after 15 min) [Aspergillus fumigatus]
Thermal stability: 30-80 °C (after 15 min incubation the enzyme shows 100% activity at 30°C, about 90% at 40°C, about 85% at 50°C, about 82% at 60°C, about 80% at 70°C, about 60% at 80°C, about 40° at 90°C, and about 20% activity at 100°C) [Aspergillus fumigatus]
Purification: CM Sephadex C50 gel filtration and Sephadex G-100 gel filtration [Aspergillus fumigatus]
Names used: chitosanase II [Aspergillus fumigatus]

Isogawa, D.; Morisaka, H.; Kuroda, K.; Kusaoke, H.; Kimoto, H.; Suye, S.; Ueda, M. Evaluation of chitosan-binding amino acid residues of chitosanase from Paenibacillus fukuinensis (2014), Biosci. Biotechnol. Biochem., 78, 1177-1182.
Organisms: Paenibacillus fukuinensis, Paenibacillus fukuinensis D2
Protein: Q93IE7 [Paenibacillus fukuinensis, Paenibacillus fukuinensis D2]
Natural substrates and products: chitosan + H2O -> ? [Paenibacillus fukuinensis, Paenibacillus fukuinensis D2]
Variants: F406A (the mutant shows about 50% of wild type activity) [Paenibacillus fukuinensis]; W159A (the mutant shows about 30% of wild type activity) [Paenibacillus fukuinensis]; W159A/F406A (the mutant shows about 5% of wild type activity) [Paenibacillus fukuinensis]; W228A (the mutant shows about 110% of wild type activity) [Paenibacillus fukuinensis]; W228A/Y311A (the mutant shows about 30% of wild type activity) [Paenibacillus fukuinensis]; Y311A (the mutant shows about 75% of wild type activity) [Paenibacillus fukuinensis]
Cloning: expressed in Saccharomyces cerevisiae strain BY4741/sed1DELTA [Paenibacillus fukuinensis]
Names used: CHI [Paenibacillus fukuinensis]